Participants:
- (2E,6E)-farnesyl diphosphate [2-trans,6-trans-farnesyl diphosphate(3−)]: CHEBI:175763; formula C15H25O7P2, charge -3; SMILES CC(C)=CCC/C(C)=C/CC/C(C)=C/COP(=O)([O-])OP(=O)([O-])[O-]
- african-1-ene: CHEBI:167381; formula C15H24, charge 0; SMILES C[C@@H]1CC[C@@H]2C1=CC(C)(C)C[C@H]1C[C@]12C
- diphosphate [diphosphate(3−)]: CHEBI:33019; formula HO7P2, charge -3; SMILES O=P([O-])([O-])OP(=O)([O-])O
Reaction SMILES (left to right): CC(C)=CCC/C(C)=C/CC/C(C)=C/COP(=O)([O-])OP(=O)([O-])[O-]>>[H][C@@]12CC[C@@H](C)C1=CC(C)(C)C[C@H]1C[C@]12C.O=P([O-])([O-])OP(=O)([O-])O
Status: approved, chemically balanced.

Enzymes curated in Swiss-Prot (1 proteins, 1 organisms):
- Trichoderma atroviride (Hypocrea atroviridis): tatc6, Terpene cyclase 6 (A0A5S9I252; physiological direction left-to-right; experimental; PMID:31418991)

Literature: PMID:31418991

These participants make up RHEA:66652: (2E,6E)-farnesyl diphosphate = african-1-ene + diphosphate
